A compound

Properties:
* Formula: C19H26N2
* Exact mass: 282.2096
* Mol weight: 282.42

This compound is (-)-Quebrachamine.
KEGG compound C09235
Also called: Quebrachamine

Cross-references:
* CAS: 4850-21-9
* PubChem: 11426
* KNApSAcK: C00001761
* NIKKAJI: J16.330I
